Organism: Sinapis alba (White mustard) (Brassica hirta)

Sub-pathway: farnesyl diphosphate from geranyl diphosphate and isopentenyl diphosphate
Step 1 of 1: Geranylgeranyl pyrophosphate synthase, chloroplastic/chromoplastic, gene GGPS1, UniProt Q43133, EC 2.5.1.-, 2.5.1.1, 2.5.1.29, 2.5.1.10
  isopentenyl diphosphate + dimethylallyl diphosphate = (2E)-geranyl diphosphate + diphosphate [RHEA:22408]
  isopentenyl diphosphate + (2E)-geranyl diphosphate = (2E,6E)-farnesyl diphosphate + diphosphate [RHEA:19361]
  isopentenyl diphosphate + (2E,6E)-farnesyl diphosphate = (2E,6E,10E)-geranylgeranyl diphosphate + diphosphate [RHEA:17653]
  Cofactors: Mg(2+)
  Location: Plastid, chloroplast stroma. Plastid, chromoplast

Pathway: farnesyl diphosphate biosynthesis (isoprenoid biosynthesis) in Sinapis alba (White mustard) (Brassica hirta).
